Drug: Metoprolol (USAN/INN)
KEGG drug D02358

## Properties
- Formula: C15H25NO3
- Exact mass: 267.1834
- Mol weight: 267.36

## Efficacy
- Antihypertensive, Vasodilator, beta1-Adrenergic receptor antagonist

## Targets
- ADRB1

## Pathways of the targets
- Neuroactive ligand-receptor interaction (hsa04080)
- Adrenergic signaling in cardiomyocytes (hsa04261)

## Metabolism
- Enzyme: CYP2D6

## Class
- Cardiovascular agent
- DG01466  Adrenergic receptor antagonist
- DG01464  beta-Adrenergic receptor antagonist (Beta blocker)
- DG01461  beta1-Adrenergic receptor antagonist
- DG01653  Antiarrhythmics
- DG01806  Class II antiarrhythmic agent
- DG03231  Antihypertensive
- Metabolizing enzyme substrate
- DG01644  CYP2D6 substrate

## Classification
- Anatomical Therapeutic Chemical (ATC) classification > C CARDIOVASCULAR SYSTEM > C07 BETA BLOCKING AGENTS > C07A BETA BLOCKING AGENTS > C07AB Beta blocking agents, selective > C07AB02 Metoprolol
- Drug groups > Cardiovascular agent > DG01466  Adrenergic receptor antagonist > DG01464  beta-Adrenergic receptor antagonist (Beta blocker) > DG01461  beta1-Adrenergic receptor antagonist > DG00313  Metoprolol
- Drug groups > Cardiovascular agent > DG01653  Antiarrhythmics > DG01806  Class II antiarrhythmic agent > DG00313  Metoprolol
- Drug groups > Cardiovascular agent > DG03231  Antihypertensive > DG00313  Metoprolol
- Drug groups > Metabolizing enzyme substrate > DG01644  CYP2D6 substrate > DG00313  Metoprolol
- Target-based classification of drugs > G Protein-coupled receptors > Rhodopsin family > Adrenaline > ADRB1
- Drug metabolizing enzymes and transporters [br08309.html] > Drug metabolizing enzymes

## Comment
- Propranolol derivative
- Same as: C07202
- ATC code: C07AB02
- Chemical structure group: DG00313
- Product (DG00313): D00601<JP/US> D00635<US>

## Cross-references
- CAS: 51384-51-1
- PubChem: 7849417
- ChEBI: 6904
- LigandBox: D02358
- J-GLOBAL: J31.137E
